Organism: Homo sapiens
Source: miRTarBase
Content: experimentally tested microRNA to target interactions; genes are those of the organism named

Weak evidence from HITS-CLIP, PMID 23824327 (2):
- MTMR10 (myotubularin related protein 10)
- OTUD7B (OTU deubiquitinase 7B)

Weak evidence from HITS-CLIP, PMID 28735896 (1):
APLN

Weak evidence from PAR-CLIP, PMID 20371350 (3):
- SPRING1 (SREBF pathway regulator in golgi 1)
- KLHL15 (kelch like family member 15)
- FEM1A (fem-1 homolog A)

Weak evidence from PAR-CLIP, PMID 21572407 (1):
- PEX11B (peroxisomal biogenesis factor 11 beta)

Weak evidence from PAR-CLIP, PMID 22291592 (1):
- BEST3 (bestrophin 3)

Weak evidence from PAR-CLIP, PMID 26701625 (2):
SHOX2, OAZ1

Weak evidence from PAR-CLIP, PMID 27292025 (3):
- GJC1 (gap junction protein gamma 1)
- QPCTL (glutaminyl-peptide cyclotransferase like)
- POLM (DNA polymerase mu)

microRNA: hsa-miR-5708
